Amino sugar and nucleotide sugar metabolism (SABIO-RK pathway)
Class: Carbohydrate Metabolism

1. NADP+ + dTDP-L-rhamnose <-> H+ + NADPH + dTDP-4-dehydro-beta-L-rhamnose
   dTDP-4-dehydrorhamnose reductase (EC 1.1.1.133): Aneurinibacillus thermoaerophilus rmlD (Q93F84); Salmonella typhimurium rfbD (P26392)
2. ATP + L-Fucose <-> ADP + L-Fucose 1-phosphate
3. NADP+ + GDP-D-rhamnose <-> H+ + NADPH + GDP-4-dehydro-D-rhamnose
4. NAD+ + GDP-D-rhamnose <-> NADH + H+ + GDP-4-dehydro-D-rhamnose
5. NADP+ + CDP-3,6-dideoxy-D-glucose <-> H+ + NADPH + CDP-4-dehydro-3,6-dideoxy-D-glucose
6. CDP-3,6-dideoxy-D-glucose <-> CDP-3,6-dideoxy-D-mannose
7. UTP + N-Acetyl-alpha-D-glucosamine 1-phosphate <-> Diphosphate + UDP-N-acetyl-D-glucosamine
   UDP-N-acetylglucosamine diphosphorylase (EC 2.7.7.23): Escherichia coli glmU (P0ACC7)
8. ATP + D-Glucose <-> ADP + D-Glucose 6-phosphate
   hexokinase (EC 2.7.1.1): Asterias amurensis; Bacteroides fragilis Q64YW5; Bos taurus HK1 (P27595); Botrytis cinerea hxk (A1Z0M7); Candida albicans HXK1 (Q59RW5); Drosophila melanogaster; Entamoeba histolytica HXK1 (Q27647), HXK2 (Q27648); Gallus gallus; Homo sapiens HK1 (P19367), GCK (P35557), HK2 (P52789), HK3 (P52790); Kluyveromyces lactis RAG5 (P33284); Mus musculus; Nicotiana tabacum HXK2 (Q6Q8A5); Oncorhynchus mykiss HK1 (Q5G1T8); Oryctolagus cuniculus; Pisum sativum; Plasmodium falciparum HK (Q02155); Rana catesbeiana; Rattus norvegicus Hk1 (P05708), Hk2 (P27881), Hk3 (P27926); Saccharomyces cerevisiae HXK1 (P04806), HXK2 (P04807); Salmo salar; Schizosaccharomyces pombe hxk2 (P50521); Solanum chacoense; Solanum tuberosum HXK1 (O64390); Sulfolobus tokodaii ST2354 (Q96Y14); Sus scrofa; Thermoproteus tenax hxk (Q7ZAH1); Trypanosoma brucei Tb10.70.5800 (Q38C41), HK (Q95PL2); Trypanosoma cruzi Tc00.1047053508951.20 (Q4D3P5), Tc00.1047053510121.20 (Q4DQ27), HK (Q8ST54)
   glucokinase (EC 2.7.1.2): Acer pseudoplatanus; Aeropyrum pernix glk (Q9YA47); Botrytis cinerea glk (A1Z0M6); Escherichia coli glk (P0A6V8); Homo sapiens GCK (P35557); Lactococcus lactis subsp. lactis glk (Q9CE25); Lysinibacillus sphaericus glck (A0SZU9); Mus musculus; Mycobacterium tuberculosis ppgK (A5U654); Oncorhynchus mykiss GK (O93314); Pisum sativum; Rattus norvegicus Gck (P17712); Saccharomyces cerevisiae GLK1 (P17709); Saccharum officinarum; Salmo salar; Streptococcus pyogenes
   N-acetylglucosamine kinase (EC 2.7.1.59): Escherichia coli nagK (P75959)
   N-acylmannosamine kinase (EC 2.7.1.60): Escherichia coli nanK (P45425)
   fructokinase (EC 2.7.1.4): Escherichia coli mak (P23917)
   allose kinase (EC 2.7.1.55): Escherichia coli alsK (P32718)
   activators (+): 5-({3-isopropoxy-5-[2-(3-thienyl)ethoxy]benzoyl}amino)-1,3,4-thiadiazole-2-carboxylic acid; 6-[(3isobutoxy-5-isopropoxybenzoyl)amino]nicotinic acid; Sorbitol
   inhibitors (-): (3-Bromo-phenyl)-aminomethylene-1,1-bisphosphonate; (9-Ethyl-9H-3-carbazolyl)-aminomethylene-1,1-biphosphonate; 1,5-Anhydro-D-glucitol 6-phosphate; 1,5-Anhydroglucitol 6-phosphate; 2,3-Bisphosphoglycerate; 2-(Pyridin-4-yl)-1-hydroxyethane-1,1-bisphosphonate; 2-Deoxy-D-glucose; 2-Phospho-D-glycerate; ADP; AMP; ATP4-; D-Fructose; D-Fructose 6-phosphate; D-Galactose; D-Glucosamine; D-Glucose 1,6-bisphosphate; D-Lyxose; D-Mannose; D-Xylose; Diphosphate; Fructose 1,6-bisphosphate; Fructose 6-phosphate; Geigerinin; Glycerate 3-phosphate; Glycerone phosphate; Mg2+; N-Acetyl-D-glucosamine; N-Acetylglucosamine; Phosphate; Phosphoenolpyruvate; Reduced glutathione; Stearate; Trehalose 6-phosphate; alpha,beta-Methylene ADP; alpha-D-Mannoheptulopyranose
   cofactors: Magnesium chloride; Mg2+
9. Protein N-phosphohistidine + D-Glucose <-> alpha-D-Glucose 6-phosphate + Protein histidine
   protein-Npi-phosphohistidine---D-glucose phosphotransferase (EC 2.7.1.199): Lactococcus lactis subsp. lactis; Salmonella typhimurium; Streptococcus pyogenes Q48WG5
10. ATP + D-Glucose <-> ADP + Glucose 6-phosphate
   hexokinase (EC 2.7.1.1): Bos taurus; Brugia malayi Bm4678 (Q56VN6); Homo sapiens HK1 (P19367); Rattus norvegicus; Saccharomyces cerevisiae; Schistosoma mansoni Q26609; Schizosaccharomyces pombe hxk1 (Q09756); Trypanosoma cruzi HK (Q8ST54)
   glucokinase (EC 2.7.1.2): Homo sapiens GCK (P35557)
   activators (+): Mg2+
   inhibitors (-): 1,5-Anhydroglucitol 6-phosphate; 6-Aminoglucose; AMP; Diphosphate
11. Phosphate + Chitobiose <-> N-Acetyl-D-glucosamine + N-Acetyl-D-glucosamine 1-phosphate
   Hexosyltransferases (EC 2.4.1): Vibrio proteolyticus chbP (Q76IQ9)
12. H2O + Chitobiose <-> 2 N-Acetyl-D-glucosamine
   chitinase (EC 3.2.1.14): Serratia marcescens chiA (P07254), chiB (P11797)
13. L-Glutamine + D-Fructose 6-phosphate <-> L-Glutamate + D-Glucosamine 6-phosphate
   glutamine---fructose-6-phosphate transaminase (isomerizing) (EC 2.6.1.16): Bos taurus GFPT2 (Q08DQ2); Escherichia coli glmS (P17169); Rattus norvegicus Gfpt1 (P82808), Gfpt2 (Q4KMC4)
   inhibitors (-): UDP-N-acetyl-D-glucosamine; UDPglucose
14. ATP + Glucose <-> ADP + Glucose 6-phosphate
   hexokinase (EC 2.7.1.1): Ascaris suum Q6SYC5; Aspergillus niger hxk (O93964); Bos taurus HK1 (P27595); Canis familiaris; Entamoeba histolytica HXK1 (Q27647); Homo sapiens HK1 (P19367); Leishmania mexicana HK (Q4VT68); Mus musculus Hk2 (O08528), Hk1 (P17710); Oncorhynchus mykiss; Oryctolagus cuniculus; Plasmodium falciparum HK (Q02155); Rattus norvegicus Gck (P17712), Hk2 (P27881); Saccharomyces cerevisiae HXK1 (P04806), HXK2 (P04807); Schistosoma mansoni Q26609; Toxoplasma gondii HXK (Q969A8); Triticum aestivum Q52QT9; Ustilago maydis
   glucokinase (EC 2.7.1.2): Bufo marinus; Escherichia coli glk (P0A6V8); Geobacillus stearothermophilus; Rattus norvegicus Gck (P17712), Gckr (Q07071); Saccharomyces cerevisiae GLK1 (P17709); Streptococcus mutans; Sus scrofa
   glucokinase (EC 2.7.1.1 2.7.1.2): Rattus norvegicus
   N-acetylglucosamine kinase (EC 2.7.1.59): Escherichia coli nagK (P75959)
   activators (+): Phosphate
   inhibitors (-): 1,5-Anhydro-D-glucitol 6-phosphate; 1,5-Anhydroglucitol 6-phosphate; 2-Phospho-D-glycerate; AMP; Citrate; Cu2+; D-Erythrose 4-phosphate; D-Glyceraldehyde 3-phosphate; D-Mannose; D-Ribose 5-phosphate; D-Ribulose 5-phosphate; D-Xylose; D-Xylulose 5-phosphate; Diphosphate; Fructose; Fructose 6-phosphate; Glucose 1,6-diphosphate; Glycerate 3-phosphate; Glycerone phosphate; Hycanthone; Mannose 6-phosphate; N-((N-Glycylglycyl)glycyl)-2-amino-2-deoxy-D-glucose; N-(6-Aminohexanoyl)-2-amino-2-deoxy-D-glucose; N-(Glycylglycyl)-2-amino-2-deoxy-D-glucose; N-Acetylglucosamine; S-Nitrosoglutathione; alpha-D-Mannoheptulopyranose
   cofactors: Mg2+
15. n UDP-D-galacturonate <-> n UDP + Pectin
16. CTP + D-Glucose 1-phosphate <-> Diphosphate + CDPglucose
   glucose-1-phosphate cytidylyltransferase (EC 2.7.7.33): Salmonella typhi rfbF (Q8Z5I4)
17. CTP + N-Acetylneuraminate <-> Diphosphate + CMP-N-acetylneuraminate
   N-acylneuraminate cytidylyltransferase (EC 2.7.7.43): Mus musculus Cmas (Q99KK2); Oncorhynchus mykiss cmas (Q90WG6); Rattus norvegicus
   cofactors: Mg2+
18. CTP + alpha-D-Glucose 1-phosphate <-> Diphosphate + CDPglucose
19. CTP + N-Glycoloyl-neuraminate <-> Diphosphate + CMP-N-glycoloylneuraminate
   N-acylneuraminate cytidylyltransferase (EC 2.7.7.43): Oncorhynchus mykiss cmas (Q90WG6); Rattus norvegicus; Sus scrofa
   cofactors: Mg2+
20. NAD+ + GDP-6-deoxy-D-talose <-> NADH + H+ + GDP-4-dehydro-D-rhamnose
21. NADP+ + GDP-6-deoxy-D-talose <-> H+ + NADPH + GDP-4-dehydro-D-rhamnose
22. UTP + L-Arabinose 1-phosphate <-> Diphosphate + UDP-L-arabinose
   UTP-monosaccharide-1-phosphate uridylyltransferase (EC 2.7.7.64): Pisum sativum USP (Q5W915)
23. Phosphoenolpyruvate + H2O + N-Pentanoylmannosamine <-> Phosphate + N-Pentanoylneuraminate
   N-acetylneuraminate synthase (EC 2.5.1.56): Campylobacter jejuni neuB1 (Q7BC51)
24. ATP + D-Mannose <-> ADP + D-Mannose 6-phosphate
   hexokinase (EC 2.7.1.1): Asterias amurensis; Bacteroides fragilis Q64YW5; Candida albicans HXK1 (Q59RW5); Drosophila melanogaster; Entamoeba histolytica HXK1 (Q27647); Gallus gallus; Homo sapiens HK1 (P19367), GCK (P35557); Nicotiana tabacum HXK2 (Q6Q8A5); Oryctolagus cuniculus; Saccharomyces cerevisiae HXK2 (P04807); Schizosaccharomyces pombe hxk2 (P50521), hxk1 (Q09756); Solanum chacoense; Solanum tuberosum HXK1 (O64390); Sulfolobus tokodaii ST2354 (Q96Y14); Sus scrofa; Thermoproteus tenax hxk (Q7ZAH1); Trypanosoma brucei Tb10.70.5800 (Q38C41), HK (Q95PL2); Trypanosoma cruzi
   fructokinase (EC 2.7.1.4): Lactococcus lactis subsp. lactis scrK (Q9CFI9)
   glucokinase (EC 2.7.1.2): Aeropyrum pernix glk (Q9YA47); Homo sapiens GCK (P35557); Lysinibacillus sphaericus glck (A0SZU9); Pisum sativum; Rattus norvegicus Gck (P17712); Saccharomyces cerevisiae GLK1 (P17709)
   allose kinase (EC 2.7.1.55): Escherichia coli alsK (P32718)
   N-acylmannosamine kinase (EC 2.7.1.60): Escherichia coli nanK (P45425)
   inhibitors (-): Glucose 6-phosphate
   cofactors: Magnesium chloride; Mg2+
25. Protein N-phosphohistidine + D-Mannose <-> D-Mannose 6-phosphate + Protein histidine
   protein-Npi-phosphohistidine---D-mannose phosphotransferase (EC 2.7.1.191): Salmonella typhimurium; Streptococcus pyogenes Q48WG5
26. Phosphate + N-Acetylneuraminate 9-phosphate <-> Phosphoenolpyruvate + H2O + N-Acetyl-D-mannosamine 6-phosphate
   N-acylneuraminate-9-phosphate synthase (EC 2.5.1.57): Rattus norvegicus
   cofactors: Mg2+
27. H2O + N-Acetylneuraminate 9-phosphate <-> Phosphate + N-Acetylneuraminate
   N-acylneuraminate-9-phosphatase (EC 3.1.3.29): Homo sapiens NANP (Q8TBE9); Rattus norvegicus Nanp (Q5M969)
   inhibitors (-): Ca2+; Vanadate
28. Coenzyme A + dTDP-4-acetamido-4,6-dideoxy-D-glucose + 2-Oxoglutarate <-> L-Glutamate + Acetyl-CoA + dTDP-4-dehydro-6-deoxy-D-glucose
29. UDP-2-acetamido-4-amino-2,4,6-trideoxyglucose + 2-Oxoglutarate <-> L-Glutamate + UDP-2-acetamido-4-dehydro-2,6-dideoxyglucose
30. Phosphate + beta-D-Glucosyl-1,4-N-acetyl-D-glucosamine <-> N-Acetyl-D-glucosamine + D-Glucose 1-phosphate
   Hexosyltransferases (EC 2.4.1): Vibrio proteolyticus chbP (Q76IQ9)
31. alpha-D-Glucose + (Phosphate)n <-> alpha-D-Glucose 6-phosphate + (Phosphate)n
32. ATP + alpha-D-Glucose <-> alpha-D-Glucose 6-phosphate + ADP
   hexokinase (EC 2.7.1.1): Rattus norvegicus Hk1 (P05708), Hk2 (P27881), Hk3 (P27926); Saccharomyces cerevisiae
   glucokinase (EC 2.7.1.2): Rattus norvegicus; Saccharomyces cerevisiae
33. H+ + UDP-N-acetyl-3-(1-carboxyvinyl)-D-glucosamine + 3'-NADPH <-> UDP-N-acetylmuramate + 3'-NADP+
   UDP-N-acetylmuramate dehydrogenase (EC 1.3.1.98): Escherichia coli
34. Phosphoenolpyruvate + H2O + N-Butanoylmannosamine <-> Phosphate + N-Butanoylneuraminate
   N-acetylneuraminate synthase (EC 2.5.1.56): Campylobacter jejuni neuB1 (Q7BC51)
35. H+ + UDP-N-acetyl-3-(1-carboxyvinyl)-D-glucosamine + NHXDPH <-> UDP-N-acetylmuramate + NHXDP+
   UDP-N-acetylmuramate dehydrogenase (EC 1.3.1.98): Escherichia coli murB (P08373)
36. NADP+ + UDP-L-rhamnose <-> H+ + NADPH + UDP-4-dehydro-6-deoxy-D-glucose
37. Protein N-phosphohistidine + D-Glucosamine <-> Protein histidine + D-Glucosamine 6-phosphate
38. N-Acetyl-D-glucosamine + Protein N-phosphohistidine <-> Protein histidine + N-Acetyl-D-glucosamine 6-phosphate
39. ATP + D-Galactose <-> ADP + alpha-D-Galactose 1-phosphate
   galactokinase (EC 2.7.1.6): Escherichia coli galK (P0A6T3); Homo sapiens GALK1 (P51570); Rattus norvegicus; Vicia faba
40. Phosphoenolpyruvate + H2O + N-Propanoylmannosamine <-> Phosphate + N-Propanoylneuraminate
   N-acetylneuraminate synthase (EC 2.5.1.56): Campylobacter jejuni neuB1 (Q7BC51)
41. UTP + alpha-D-Xylose 1-phosphate <-> Diphosphate + UDPxylose
42. UTP + alpha-D-Xylose 1-phosphate <-> Diphosphate + UDP-D-xylose
   UTP-monosaccharide-1-phosphate uridylyltransferase (EC 2.7.7.64): Pisum sativum USP (Q5W915)
43. Acetyl-CoA + D-Glucosamine 1-phosphate <-> Coenzyme A + N-Acetyl-D-glucosamine 1-phosphate
   glucosamine-1-phosphate N-acetyltransferase (EC 2.3.1.157): Escherichia coli glmU (P0ACC7); Mycobacterium tuberculosis
   inhibitors (-): N-Acetylmuramate
   cofactors: Mg2+
44. D-Glucosamine 1-phosphate <-> D-Glucosamine 6-phosphate
   phosphoglucosamine mutase (EC 5.4.2.10): Escherichia coli glmM (P31120)
   cofactors: Glucosamine 1,6-diphosphate
45. D-Glucose 1-phosphate + dTTP <-> Diphosphate + dTDPglucose
   UTP---glucose-1-phosphate uridylyltransferase (EC 2.7.7.9): Escherichia coli
46. alpha-D-Galactose 1-phosphate + dTTP <-> Diphosphate + dTDPgalactose
47. H2O + Glycolchitin <-> N-Acetyl-D-glucosamine
   chitinase (EC 3.2.1.14): Bombyx mori; Dioscorea opposita; Pagrus major; Todarodes pacificus
   inhibitors (-): Allosamidine
48. ATP + D-Glucuronate <-> ADP + D-Glucuronate 1-phosphate
   glucuronokinase (EC 2.7.1.43): Arabidopsis thaliana GLCAK1 (Q93ZC9)
   cofactors: Mg2+
49. ATP + D-Glucuronate <-> ADP + 1-Phospho-alpha-D-glucuronate
50. H+ + UDP-N-acetyl-3-(1-carboxyvinyl)-D-glucosamine + alpha-NADPH <-> UDP-N-acetylmuramate + alpha-NADP+
   UDP-N-acetylmuramate dehydrogenase (EC 1.3.1.98): Escherichia coli murB (P08373)
51. n H2O + Chitin <-> n Acetate + Chitosan
52. ATP + D-Galacturonate <-> ADP + D-Galacturonate 1-phosphate
53. NADP+ + GDP-L-rhamnose <-> H+ + NADPH + GDP-4-oxo-L-rhamnose
54. Acetyl-CoA + beta-D-Glucosamine <-> Coenzyme A + N-Acetyl-beta-D-galactosamine
   heparan-alpha-glucosaminide N-acetyltransferase (EC 2.3.1.78): Homo sapiens HGSNAT (Q68CP4)
55. Palmitoyl-CoA + Glycoprotein <-> Coenzyme A + N-Palmitoylglycoprotein
56. ATP + beta-D-Fructose <-> beta-D-Fructose 6-phosphate + ADP
57. NADP+ + dTDP-6-deoxy-L-talose <-> H+ + NADPH + dTDP-4-dehydro-beta-L-rhamnose
58. GTP + L-Fucose 1-phosphate <-> Diphosphate + GDP-L-fucose
   fucose-1-phosphate guanylyltransferase (EC 2.7.7.30): Sus scrofa FPGT (B9TRW8)
59. NAD+ + H2O + CDP-4-dehydro-3,6-dideoxy-D-glucose <-> NADH + H+ + CDP-4-dehydro-6-deoxy-D-glucose
60. H2O + NADP+ + CDP-4-dehydro-3,6-dideoxy-D-glucose <-> H+ + NADPH + CDP-4-dehydro-6-deoxy-D-glucose
61. UDP-N-acetyl-D-glucosamine <-> UDP-N-acetyl-D-galactosamine
   UDP-glucose 4-epimerase (EC 5.1.3.2): Hordeum vulgare UGE1 (Q58IJ6)
62. UDP-N-acetyl-D-glucosamine <-> Mucopolysaccharide
63. 2 NAD+ + H2O + UDP-N-acetyl-D-glucosamine <-> 2 NADH + 2 H+ + UDP-N-acetyl-2-amino-2-deoxy-D-glucuronate
   UDP-N-acetylglucosamine 6-dehydrogenase (EC 1.1.1.136): Pseudomonas aeruginosa wbpA (P72132)
64. UDP-N-acetyl-D-glucosamine <-> Glycolipid
65. H2O + UDP-N-acetyl-D-glucosamine <-> UDP + N-Acetyl-D-mannosamine
   UDP-N-acetylglucosamine 2-epimerase (EC 5.1.3.14): Escherichia coli wecB (P27828), wecB (Q8XAR8); Rattus norvegicus Gne (O35826)
   inhibitors (-): CMP-N-acetylneuraminate
66. UDP-N-acetyl-D-glucosamine + Chitin <-> UDP + Chitin
67. Phosphoenolpyruvate + UDP-N-acetyl-D-glucosamine <-> Phosphate + UDP-N-acetyl-3-(1-carboxyvinyl)-D-glucosamine
   UDP-N-acetylglucosamine 1-carboxyvinyltransferase (EC 2.5.1.7): Acinetobacter baumannii A0A0R0VXX6; Enterobacter cloacae murA (P33038); Escherichia coli murA (P0A749); Haemophilus influenzae murA (P45025); Mycobacterium tuberculosis murA (P9WJM1); Pseudomonas aeruginosa murA (Q9HVW7); Staphylococcus aureus murA2 (P65456), murA1 (Q931H5); Streptococcus pneumoniae murA1 (Q8DNE8), murA2 (Q8DPV4)
   inhibitors (-): 1-Methyl-7,8,9,10-tetrahydro-6H-purino[8,7-b][1,3]thiazocine-2,4-dione; 2-(4-Benzylpiperazin-1-yl)-6,7-dimethoxy-3,4-dihydro-2H-naphthalen-1-one; 2-(4-Methylpiperazin-1-yl)-3,4-dihydro-2H-naphthalen-1-one; 2-Bromo-3-((4-methoxybenzyl)(methyl)amino)-4,4-dimethylcyclobut-2-en-1-one; 2-[4-(2-Hydroxyethyl)piperazin-1-yl]-3,4-dihydro-2H-naphthalen-1-one; 2-[4-(2-Hydroxyethyl)piperazin-1-yl]-6,7-dimethoxy-3,4-dihydro-2H-naphthalen-1-one; 3-Chloro-5,7-dimethyl-1H-pyrazolo[1,5-a]pyrimidin-2-one; 4-(Dimethylamino)-1,1-diphenyl-1-prop-2-enoxybutan-2-one; 5-(Dimethylamino)-2-hydroxy-N'-[(E)-(4-nitrophenyl)methylene]benzohydrazide; 5-(Dimethylamino)-2-hydroxy-N'-[(E)-2-thienylmethylene]benzohydrazide; 5-Chloro-4-(3,4-dichlorophenyl)dithiol-3-one; 5-Chloro-4-phenyldithiol-3-one; 5-Dimethylamino-4-phenyldithiol-3-one; Bromoacetate; Cnicin; Cynaropicrin; Ebselen; Eupatoriopicrin; N-(2-bromo-4,4-dimethyl-3-oxocyclobut-1-en-1-yl)-N-methylacetamide; N-(2-bromo-4,4-dimethyl-3-oxocyclobut-1-en-1-yl)-N-methylbenzamide; N-Methyl-N-{2-[(1-naphthylsulfonyl)amino]-5-[(1-naphthylsulfonyl)oxy]benzoyl}-L-glutamic acid; PEP 1354; Parthenolide; Phosphonomycin; Terreic acid; Tetramethylthioperoxydicarbonic diamide; Thimerosal
68. UDP-N-acetyl-D-glucosamine <-> UDP-N-acetyl-D-mannosamine
   UDP-N-acetylglucosamine 2-epimerase (EC 5.1.3.14): Escherichia coli wecB (P27828), wecB (Q8XAR8); Methanococcus maripaludis wecB (Q6LZC4); Neisseria meningitidis; Rattus norvegicus Gne (O35826)
   inhibitors (-): UDP
69. UDP-N-acetyl-D-glucosamine <-> Glycoprotein
70. alpha-D-Glucose 6-phosphate <-> beta-D-Fructose 6-phosphate
   glucose-6-phosphate isomerase (EC 5.3.1.9): Rattus norvegicus; Saccharomyces cerevisiae
71. H2O + N-Acetyl-D-glucosamine <-> Acetate + D-Glucosamine
   In linear amides (EC 3.5.1): Bacillus anthracis bshB1 (Q81ST8); Bacillus cereus bshB1 (Q81FP2)
72. N-Acetyl-D-glucosamine <-> N-Acetyl-D-mannosamine
   N-acylglucosamine 2-epimerase (EC 5.1.3.8): Homo sapiens
73. ATP + N-Acetyl-D-glucosamine <-> ADP + N-Acetyl-D-glucosamine 6-phosphate
   glucokinase (EC 2.7.1.2): Aeropyrum pernix glk (Q9YA47)
   N-acetylglucosamine kinase (EC 2.7.1.59): Candida albicans HXK1 (Q59RW5); Escherichia coli nagK (P75959); Homo sapiens NAGK (Q9UJ70); Mus musculus Nagk (Q9QZ08); Rattus norvegicus Nagk (P81799); Shewanella sp. agaK (A0KYQ6); Streptococcus pyogenes
   hexokinase (EC 2.7.1.1): Bacteroides fragilis Q64YW5; Oryctolagus cuniculus; Sulfolobus tokodaii ST2354 (Q96Y14)
74. UTP + N-Acetyl-D-glucosamine 1-phosphate <-> Diphosphate + UDP-N-acetyl-D-glucosamine
   UDP-N-acetylglucosamine diphosphorylase (EC 2.7.7.23): Arabidopsis thaliana; Escherichia coli glmU (P0ACC7); Homo sapiens; Mycobacterium tuberculosis; Saccharomyces cerevisiae QRI1 (P43123)
   cofactors: Mg2+
75. Acetyl-CoA + D-Glucosamine 6-phosphate <-> Coenzyme A + N-Acetyl-D-glucosamine 6-phosphate
   glucosamine-phosphate N-acetyltransferase (EC 2.3.1.4): Aspergillus fumigatus AFUA_6G02460 (Q4WCU5); Homo sapiens GNPNAT1 (Q96EK6); Mus musculus Gnpnat1 (Q9JK38); Neurospora crassa NCU01902 (Q7SHA4); Oryza sativa GNA1 (Q5U9F2); Saccharomyces cerevisiae GNA1 (P43577); Sus scrofa
76. H2O + D-Glucosamine 6-phosphate <-> NH3 + D-Fructose 6-phosphate
   enzyme (EC ): Thermococcus kodakaraensis glmD (Q5JDU3)
   glucosamine-6-phosphate deaminase (EC 3.5.99.6): Bacillus subtilis nagB (O35000); Escherichia coli nagB (P0A759); Homo sapiens
   activators (+): N-Acetyl-D-glucosamine 6-phosphate; N-Acetylglucosamine 6-phosphate
   inhibitors (-): 2-Deoxy-2-aminoglucitol 6-phosphate
77. CDPglucose <-> H2O + CDP-4-dehydro-6-deoxy-D-glucose
78. 2 H+ + O2 + 2 Ferrocytochrome b5 + CMP-N-acetylneuraminate <-> H2O + 2 Ferricytochrome b5 + CMP-N-glycoloylneuraminate
   CMP-N-acetylneuraminate monooxygenase (EC 1.14.18.2): Asterias rubens cnh (Q95V11); Mus musculus Cmah (Q61419)
   activators (+): Fe2+; NaCl
79. NADH + H+ + O2 + CMP-N-acetylneuraminate <-> NAD+ + H2O + CMP-N-glycoloylneuraminate
   CMP-N-acetylneuraminate monooxygenase (EC 1.14.18.2): Mus musculus Cmah (Q61419)
   activators (+): Fe2+
80. CMP-N-acetylneuraminate <-> Glycolipid
81. H+ + NADPH + O2 + CMP-N-acetylneuraminate <-> H2O + NADP+ + CMP-N-glycoloylneuraminate
82. CMP-N-acetylneuraminate <-> Colominic acid(non-reducing N- or O-acylneuraminyl residue)
83. CMP-N-acetylneuraminate <-> Glycoprotein
84. CMP-N-glycoloylneuraminate <-> Glycolipid
85. UDP-L-arabinose <-> UDP + Pentosans
86. UDP-L-arabinose <-> UDPxylose
87. UDP-L-arabinose <-> UDP-D-xylose
   UDP-arabinose 4-epimerase (EC 5.1.3.5): Acer pseudoplatanus
88. UDP-L-arabinose + alpha-L-Arabinan <-> UDP + alpha-L-Arabinan
89. D-Mannose 6-phosphate <-> beta-D-Fructose 6-phosphate
90. D-Mannose 6-phosphate <-> D-Mannose 1-phosphate
   phosphoglucomutase (EC 5.4.2.2): Zea mays
   phosphomannomutase (EC 5.4.2.8): Oryctolagus cuniculus; Pseudomonas aeruginosa; Zea mays
   activators (+): Glucose 1,6-bisphosphate; Mg2+
91. Phosphate + N-Acetylneuraminate <-> Phosphoenolpyruvate + H2O + N-Acetyl-D-mannosamine
   N-acetylneuraminate synthase (EC 2.5.1.56): Campylobacter jejuni neuB1 (Q7BC51)
92. H+ + NADPH + O2 + N-Acetylneuraminate <-> H2O + NADP+ + N-Glycoloyl-neuraminate
93. N-Acetylneuraminate <-> Pyruvate + N-Acetyl-D-mannosamine
94. 2 H+ + O2 + N-Acetylneuraminate + 2 Ferrocytochrome b5 <-> H2O + 2 Ferricytochrome b5 + N-Glycoloyl-neuraminate
95. Acetyl-CoA + D-Glucosamine <-> N-Acetyl-D-glucosamine + Coenzyme A
   glucosamine-1-phosphate N-acetyltransferase (EC 2.3.1.157): Escherichia coli glmU (P0ACC7)
96. dTDP-4-dehydro-6-deoxy-D-glucose <-> GDP-4-oxo-L-rhamnose
97. dTDP-4-dehydro-6-deoxy-D-glucose <-> dTDP-4-dehydro-beta-L-rhamnose
   dTDP-4-dehydrorhamnose 3,5-epimerase (EC 5.1.3.13): Amycolatopsis orientalis; Aneurinibacillus thermoaerophilus rmlC (Q93F86); Salmonella typhimurium rfbC (P26394); Streptococcus entericus; Streptococcus suis rmlC (Q8GIQ0)
98. ATP + D-Glucose 1-phosphate <-> Diphosphate + ADP alpha-D-glucoside
   glucose-1-phosphate adenylyltransferase (EC 2.7.7.27): Arabidopsis thaliana APS1 (P55228), ADG2 (P55229), APL2 (P55230), APL3 (P55231), At2g21590 (Q9SIK1); Solanum tuberosum
   activators (+): 1,4-Dithiothreitol; 2-Phospho-D-glycerate; D-Ribose 5-phosphate; Glycerate 3-phosphate; Phosphoenolpyruvate; alpha-Glycerol phosphate
   inhibitors (-): Phosphate
99. UTP + D-Glucose 1-phosphate <-> Diphosphate + UDPglucose
   UTP---glucose-1-phosphate uridylyltransferase (EC 2.7.7.9): Acer pseudoplatanus; Arabidopsis thaliana UGP2 (F4KGY8), UGP2 (Q9M9P3); Bos taurus UGP2 (Q07130); Cucumis melo Q19TV8; Escherichia coli; Felis silvestris catus; Homo sapiens UGP2 (Q16851); Hordeum vulgare Q43772; Oryctolagus cuniculus; Saccharomyces cerevisiae; Solanum tuberosum P19595; Sorghum bicolor
   UDP-N-acetylglucosamine diphosphorylase (EC 2.7.7.23): Escherichia coli glmU (P0ACC7); Sus scrofa
   glucose-1-phosphate cytidylyltransferase (EC 2.7.7.33): Salmonella typhi rfbF (Q8Z5I4)
   UTP-monosaccharide-1-phosphate uridylyltransferase (EC 2.7.7.64): Cucumis melo USP (Q0GZS3); Pisum sativum USP (Q5W915)
   activators (+): Glycerate 3-phosphate
   inhibitors (-): D-Galactose 1-phosphate; Phosphate; UDP; UDPgalactose
   cofactors: Mg2+
100. GTP + D-Glucose 1-phosphate <-> Diphosphate + GDPglucose
   mannose-1-phosphate guanylyltransferase (EC 2.7.7.13): Sus scrofa GMPPB (P0C5I2)
101. D-Glucose 1-phosphate <-> alpha-D-Glucose 6-phosphate
   phosphoglucomutase (EC 5.4.2.2): Rattus norvegicus Pgm1 (P38652); Saccharomyces cerevisiae
102. NAD+ + UDP-N-acetylmuramate <-> NADH + H+ + UDP-N-acetyl-3-(1-carboxyvinyl)-D-glucosamine
103. NADP+ + UDP-N-acetylmuramate <-> H+ + NADPH + UDP-N-acetyl-3-(1-carboxyvinyl)-D-glucosamine
   UDP-N-acetylmuramate dehydrogenase (EC 1.3.1.98): Escherichia coli murB (P08373)
   activators (+): Cs+; K+; NH4+; Na+; Rb+
   inhibitors (-): 3'-NADP+; 3-Acetylpyridine adenine dinucleotide phosphate; ADP; ADPribose; NHXDP+; Nicotinamide 1,N6-ethenoadenine dinucleotide phosphate; UDP; Uridine diphospho-N-acetylmuramic acid; thio-NADP+
104. H2O + N-Acetyl-D-glucosamine 6-phosphate <-> Acetate + D-Glucosamine 6-phosphate
   N-acetylglucosamine-6-phosphate deacetylase (EC 3.5.1.25): Bacillus subtilis nagA (O34450); Escherichia coli nagA (P0AF18); Rattus norvegicus Amdhd2 (Q5BJY6)
105. N-Acetyl-D-glucosamine 6-phosphate <-> N-Acetyl-D-glucosamine 1-phosphate
106. N-Acetyl-D-glucosamine 6-phosphate <-> N-Acetyl-D-mannosamine 6-phosphate
107. UTP + alpha-D-Galactose 1-phosphate <-> Diphosphate + UDPgalactose
   UTP---glucose-1-phosphate uridylyltransferase (EC 2.7.7.9): Cucumis melo Q19TV8; Oryctolagus cuniculus
   UTP-monosaccharide-1-phosphate uridylyltransferase (EC 2.7.7.64): Cucumis melo USP (Q0GZS3); Pisum sativum USP (Q5W915)
108. UDP-D-glucose + alpha-D-Galactose 1-phosphate <-> UDP-D-galactose + alpha-D-Glucose 1-phosphate
   UDP-glucose---hexose-1-phosphate uridylyltransferase (EC 2.7.7.12): Escherichia coli galE (P09147), galT (P09148); Homo sapiens GALT (P07902); Rattus norvegicus Galt (P43424)
   inhibitors (-): ADP alpha-D-glucoside; ATP; CDPglucose; GDPmannose; UDP; UDPglucuronate; UDPmannose; UMP; UTP; dTDPglucose
109. UTP + alpha-D-Galactose 1-phosphate <-> Diphosphate + UDP-D-galactose
110. alpha-D-Galactose 1-phosphate + UDPglucose <-> D-Glucose 1-phosphate + UDPgalactose
   UDP-glucose---hexose-1-phosphate uridylyltransferase (EC 2.7.7.12): Escherichia coli galT (P09148); Homo sapiens GALT (P07902)
   cofactors: Fe2+; Zn2+
111. UDPxylose <-> UDP + Pentosans
112. UDPxylose + 1,4-beta-D-Xylan <-> UDP + 1,4-beta-D-Xylan
113. UDP-D-xylose + 1,4-beta-D-Xylan <-> UDP + 1,4-beta-D-Xylan
114. dTDPglucose <-> H2O + dTDP-4-dehydro-6-deoxy-D-glucose
   dTDP-glucose 4,6-dehydratase (EC 4.2.1.46): Saccharopolyspora erythraea; Salmonella typhimurium rfbB (P26391)
   cofactors: NAD+
115. dTDPglucose <-> dTDPgalactose
116. H2O + 2 NADP+ + dTDPglucose <-> 2 H+ + 2 NADPH + dTDP-D-glucuronate
117. 2 NAD+ + H2O + dTDPgalactose <-> 2 NADH + H+ + dTDP-D-galacturonate
118. UTP + D-Glucuronate 1-phosphate <-> Diphosphate + UDPglucuronate
   UTP-monosaccharide-1-phosphate uridylyltransferase (EC 2.7.7.64): Pisum sativum USP (Q5W915)
   glucuronate-1-phosphate uridylyltransferase (EC 2.7.7.44): Hordeum vulgare
119. UTP + 1-Phospho-alpha-D-glucuronate <-> Diphosphate + UDPglucuronate
120. H2O + Chitosan <-> Chitosan + D-Glucosaminide
   chitosanase (EC 3.2.1.132): Bacillus sp.; Streptomyces sp. csn (P33665)
121. NADP+ + GDP-L-fucose <-> H+ + NADPH + GDP-4-dehydro-D-rhamnose
   GDP-L-fucose synthase (EC 1.1.1.271): Escherichia coli
122. UDP-N-acetyl-D-galactosamine <-> Glycolipid
123. UDP-N-acetyl-D-galactosamine <-> Glycoprotein
124. 2 NAD+ + H2O + UDP-N-acetyl-D-galactosamine <-> 2 NADH + 2 H+ + UDP-N-acetyl-D-galactosaminuronic acid
125. UDP + N-Acetyl-D-mannosamine <-> H2O + UDP-N-acetyl-D-mannosamine
   UDP-N-acetylglucosamine 2-epimerase (EC 5.1.3.14): Rattus norvegicus Gne (O35826)
126. Phosphate + N-Acetyl-D-mannosamine <-> H2O + N-Acetyl-D-mannosamine 6-phosphate
127. ATP + N-Acetyl-D-mannosamine <-> ADP + N-Acetyl-D-mannosamine 6-phosphate
   glucokinase (EC 2.7.1.2): Aeropyrum pernix glk (Q9YA47)
   N-acylmannosamine kinase (EC 2.7.1.60): Escherichia coli nanK (P45425); Mus musculus Nagk (Q9QZ08); Rattus norvegicus Gne (O35826)
   N-acetylglucosamine kinase (EC 2.7.1.59): Rattus norvegicus Nagk (P81799)
   inhibitors (-): N-Acetyl-D-glucosamine
128. H2O + Chitin <-> Chitin + N-Acetyl-D-glucosaminide
129. H2O + Chitin <-> N-Acetyl-D-glucosamine + Chitin
   chitinase (EC 3.2.1.14): Gallus gallus LYZ (P00698); Schistocerca gregaria H2EQQ0; Trichoderma harzianum Chit37 (B2VQD9), chit42 (P48827), chit33 (Q12713)
130. 2 NAD+ + H2O + UDP-N-acetyl-D-mannosamine <-> 2 NADH + 2 H+ + UDP-N-acetyl-D-mannosaminouronate
   UDP-N-acetyl-D-mannosamine dehydrogenase (EC 1.1.1.336): Escherichia coli wecC (P27829); Methanococcus maripaludis wecC (Q6LZC3)
   activators (+): K+; N-Acetylglucosamine 1-phosphate
131. Glycoprotein <-> CMP-N-glycoloylneuraminate
132. D-Glucosamine + D-Glucosaminide <-> H2O + D-Glucosaminide
133. ATP + D-Glucosamine <-> ADP + D-Glucosamine 6-phosphate
   hexokinase (EC 2.7.1.1): Asterias amurensis; Homo sapiens HK1 (P19367); Oryctolagus cuniculus; Saccharomyces cerevisiae HXK2 (P04807); Sulfolobus tokodaii ST2354 (Q96Y14); Trypanosoma brucei; Trypanosoma cruzi
   glucokinase (EC 2.7.1.2): Aeropyrum pernix glk (Q9YA47); Homo sapiens GCK (P35557)
   glucosamine kinase (EC 2.7.1.8): Vibrio cholerae
   cofactors: Mg2+
134. H2O + O2 + D-Glucosamine <-> H2O2 + 2-Amino-2-deoxy-D-gluconate
135. NADH + H+ + 2 Ferricytochrome b5 <-> NAD+ + 2 Ferrocytochrome b5
   cytochrome-b5 reductase (EC 1.6.2.2): Bos taurus CYB5R3 (P07514); Homo sapiens; Saccharomyces cerevisiae; Sus scrofa CYB5R3 (P83686)
   inhibitors (-): Guanidium chloride; KCl; LiCl; NH4Cl; NaBr; NaCl; NaI; RbCl; Sodium fluoride; Sodium succinate; Tris chloride
136. H2O + Pentosans <-> L-Arabinose + Pentosans
137. H2O + Pentosans <-> D-Xylose + Pentosans
138. H2O + alpha-L-Arabinan <-> L-Arabinose + alpha-L-Arabinan
   alpha-N-arabinofuranosidase (EC 3.2.1.55): Bacillus subtilis abfA (P94531), abf2 (P94552); Bifidobacterium longum abfB (Q841V6)
   arabinan endo-1,5-alpha-L-arabinanase (EC 3.2.1.99): Bacillus subtilis abnA (P94522)
139. GDP + D-Mannose 1-phosphate <-> Phosphate + GDPmannose
140. GTP + D-Mannose 1-phosphate <-> Diphosphate + GDPmannose
   mannose-1-phosphate guanylyltransferase (EC 2.7.7.13): Pseudomonas aeruginosa algA (P07874); Sus scrofa GMPPB (P0C5I2)
   inhibitors (-): D-Glucose 1-phosphate; GDP; GDPglucose; GMP
141. GTP + D-Mannose 1-phosphate <-> Diphosphate + GDP-D-mannose
   mannose-1-phosphate guanylyltransferase (EC 2.7.7.13): Bos taurus GMPPB (Q2YDJ9); Pseudomonas aeruginosa algA (P07874); Sus scrofa GMPPB (P0C5I2)
   cofactors: Mg2+
142. GDP + D-Mannose 1-phosphate <-> Phosphate + GDP-D-mannose
   GDP-L-galactose phosphorylase (EC 2.7.7.69): Arabidopsis thaliana VTC2 (Q8RWE8), VTC5 (Q9FLP9)
143. 2 NAD+ + H2O + UDPglucose <-> 2 NADH + H+ + UDPglucuronate
   UDP-glucose 6-dehydrogenase (EC 1.1.1.22): Arabidopsis thaliana UGD4 (Q9FM01), UGD3 (Q9LF33), UGD2 (Q9LIA8); Escherichia coli ugd (P76373); Homo sapiens UGDH (O60701); Lilium longiflorum; Phaseolus vulgaris; Streptococcus pyogenes hasB (P0C0F4); Zea mays
   inhibitors (-): UDPgalacturonate; UDPxylose
144. UDPglucose <-> UDPgalactose
   UDP-glucose 4-epimerase (EC 5.1.3.2): Arabidopsis thaliana UGE1 (Q42605), UGE3 (Q8LDN8), UGE4 (Q9C7W7), UGE5 (Q9SN58), UGE2 (Q9T0A7); Bos taurus; Escherichia coli galE (P09147); Homo sapiens GALE (Q14376); Streptococcus thermophilus galE (P21977)
   inhibitors (-): 6-Bromo-2-hydroxy-1-naphthalenecarboxaldehyde-O-uridine-oxime; UDP-6-deoxygalactose
   cofactors: NAD+
145. UDPglucose <-> H2O + UDP-4-dehydro-6-deoxy-D-glucose
146. 2 NAD+ + H2O + UDPgalactose <-> 2 NADH + 2 H+ + UDP-D-galacturonate
147. UDPgalactose <-> UDP-D-galacto-1,4-furanose
148. UDP-D-galactose <-> UDP-D-galacto-1,4-furanose
149. 2 NAD+ + H2O + UDP-D-galactose <-> 2 NADH + 2 H+ + UDP-D-galacturonate
150. alpha-D-Glucose 1-phosphate <-> alpha-D-Glucose 6-phosphate
   phosphoglucomutase (EC 5.4.2.2): Bacillus cereus; Bacillus subtilis pgcA (P18159); Drosophila melanogaster Pgm1 (Q9VUY9); Homo sapiens PGM3 (O95394), PGM1 (P36871), PGM2 (Q96G03); Lactococcus lactis subsp. cremoris; Micrococcus luteus; Pseudomonas aeruginosa algC (P26276); Saccharomyces cerevisiae PRM15 (Q03262); Solanum tuberosum
   phosphomannomutase (EC 5.4.2.8): Homo sapiens PMM1 (Q92871)
   activators (+): Ethylenediaminetetraacetic acid; alpha-D-Glucose 1,6-bisphosphate
   inhibitors (-): 2,3-Bisphospho-D-glycerate; 2,3-Bisphosphoglycerate; D-Fructose 1,6-bisphosphate; GTP; Hg2+; UTP; alpha-D-Ribose 1-phosphate
   cofactors: D-Glucose 1,6-bisphosphate; Mg2+; alpha-D-Glucose 1,6-bisphosphate
151. UTP + alpha-D-Glucose 1-phosphate <-> Diphosphate + UDP-D-glucose
   UTP---glucose-1-phosphate uridylyltransferase (EC 2.7.7.9): Arabidopsis thaliana UGP3 (F4IY62); Homo sapiens UGP2 (Q16851); Solanum tuberosum P19595
   UDP-N-acetylglucosamine diphosphorylase (EC 2.7.7.23): Arabidopsis thaliana
   inhibitors (-): UDP
   cofactors: Mg2+
152. GTP + alpha-D-Glucose 1-phosphate <-> Diphosphate + GDPglucose
153. ATP + alpha-D-Glucose 1-phosphate <-> Diphosphate + ADP alpha-D-glucoside
   glucose-1-phosphate adenylyltransferase (EC 2.7.7.27): Hordeum vulgare P30524, P55238, P55239; Solanum lycopersicum agpL3 (P93230), AgpL1 (Q15I65), Q42882; Solanum tuberosum P23509, SH2 (P55241); Triticum aestivum AGP-L (P12299), AGP-S (P30523); Zea mays P23509, SH2 (P55241), LOC541902 (Q947C0)
   activators (+): Fructose 6-phosphate; Glucose 6-phosphate; Glyceraldehyde 3-phosphate; Glycerate 3-phosphate
   inhibitors (-): ADP; CrATP; Glycerate 3-phosphate; Phosphate
   cofactors: Mg2+
154. D-Xylose + 1,4-beta-D-Xylan <-> H2O + 1,4-beta-D-Xylan
   endo-1,4-beta-xylanase (EC 3.2.1.8): Bacillus circulans xlnA (P09850); Bacillus subtilis xynA (P18429), xylB (Q45VU1), Q84F88; Bacillus thermodenitrificans; Cellvibrio japonicus xyn11A (Q59674); Geobacillus stearothermophilus P40943; Neurospora crassa; Scheffersomyces stipitis; Thermobifida fusca
   inhibitors (-): Co2+; Cu2+; Hg2+; Ni2+
155. UDPglucuronate <-> CO2 + UDP-D-xylose
   UDP-glucuronate decarboxylase (EC 4.1.1.35): Arabidopsis thaliana UXS1 (Q8VZC0), UXS3 (Q9FIE8); Cryptococcus neoformans UXS1 (Q96V00); Oryza sativa Os01g0315800 (Q75PK7), UXS-3 (Q8W3J0); Triticum aestivum
   carboxy-lyases (EC 4.1.1): Lemna minor
   inhibitors (-): NADP+; TDP; UDP; UTP; dTTP
   cofactors: NAD+
156. UDPglucuronate <-> UDP-L-iduronate
157. UDPglucuronate <-> UDP-D-galacturonate
   UDP-glucuronate 4-epimerase (EC 5.1.3.6): Anabaena flos-aquae; Arabidopsis thaliana GAE4 (O22141), GAE1 (Q9M0B6)
   inhibitors (-): AMP; NAD+; NADP+; UDPglucose; UDPxylose; UMP
158. UDPglucuronate <-> CO2 + UDPapiose
   carboxy-lyases (EC 4.1.1): Lemna minor
159. NAD+ + UDPglucuronate <-> NADH + H+ + CO2 + UDP-beta-L-threo-pentapyranos-4-ulose
   UDP-glucuronic acid dehydrogenase (UDP-4-keto-hexauronic acid decarboxylating) (EC 1.1.1.305): Escherichia coli arnA (P77398)
160. UDPglucuronate <-> CO2 + UDPxylose
161. ATP + L-Arabinose <-> ADP + beta-L-Arabinose 1-phosphate
162. 2 NAD+ + H2O + GDPmannose <-> 2 NADH + 2 H+ + GDP-D-mannuronate
163. GDPmannose <-> H2O + GDP-4-dehydro-D-rhamnose
   GDP-mannose 4,6-dehydratase (EC 4.2.1.47): Escherichia coli gmd (P0AC88)
164. GDPmannose <-> GDP-L-galactose
165. GDP-D-mannose <-> H2O + n+1 GDP-4-dehydro-D-rhamnose
166. 2 NAD+ + H2O + GDP-D-mannose <-> 2 NADH + 2 H+ + GDP-D-mannuronate
167. GDP-D-mannose <-> GDP-L-galactose
   GDP-mannose 3,5-epimerase (EC 5.1.3.18): Arabidopsis thaliana At5g28840 (Q93VR3); Oryza sativa GME-1 (A3C4S4)
   activators (+): NAD+
   inhibitors (-): GDP-L-fucose
168. UDP-D-galacturonate <-> CO2 + UDP-L-arabinose
169. Diphosphate + UDP-D-galacturonate <-> UTP + D-Galacturonate 1-phosphate
170. UDP-D-glucose <-> UDP-D-galactose
   UDP-glucose 4-epimerase (EC 5.1.3.2): Escherichia coli galE (P09147), galT (P09148); Homo sapiens GALE (Q14376); Hordeum vulgare UGE1 (Q58IJ6); Pinus sylvestris; Populus canadensis
   inhibitors (-): UDP; UMP
   cofactors: NAD+
171. UDP-D-glucose <-> H2O + UDP-4-dehydro-6-deoxy-D-glucose
172. 2 NAD+ + H2O + UDP-D-glucose <-> 2 NADH + H+ + UDPglucuronate
   UDP-glucose 6-dehydrogenase (EC 1.1.1.22): Saccharum hybrid
   inhibitors (-): UDPxylose